MNXR183917: glycoprotein-mannosyl O(6)-kinase

Reaction: H(+) (MNXM1) + ADP (MNXM40333) + bGalNAc-13-bGlucNAc-14-Man6P-R (MNXM744182) = ATP (MNXM3) + bGalNAc-13-bGlucNAc-14-Man-R (MNXM744237)
Mass and charge balanced.
Compounds:
- H(+) (MNXM1; mnx:PROTON), H, charge 1, SMILES [H+]
- ADP (MNXM40333; chebi:456216), C10H12N5O10P2, charge -3, SMILES NC1=NC=NC2=C1N=CN2[C@@H]1O[C@H](COP(=O)([O-])OP(=O)([O-])[O-])[C@@H](O)[C@H]1O
- bGalNAc-13-bGlucNAc-14-Man6P-R (MNXM744182; seedM:cpd36190), C25H40N3O20P*3, charge -1, SMILES [*][NH2+][C@H](C([*])=O)[C@H]([*])O[C@H]1O[C@H](COP(=O)([O-])[O-])[C@@H](O[C@@H]2O[C@H](CO)[C@@H](O)[C@H](O[C@@H]3O[C@H](CO)[C@H](O)[C@H](O)[C@H]3NC(C)=O)[C@H]2NC(C)=O)[C@H](O)[C@@H]1O
- ATP (MNXM3; chebi:30616), C10H12N5O13P3, charge -4, SMILES NC1=NC=NC2=C1N=CN2[C@@H]1O[C@H](COP(=O)([O-])OP(=O)([O-])OP(=O)([O-])[O-])[C@@H](O)[C@H]1O
- bGalNAc-13-bGlucNAc-14-Man-R (MNXM744237; seedM:cpd36448), C25H41N3O17*3, charge 1, SMILES [*][NH2+][C@H](C([*])=O)[C@H]([*])O[C@H]1O[C@H](CO)[C@@H](O[C@@H]2O[C@H](CO)[C@@H](O)[C@H](O[C@@H]3O[C@H](CO)[C@H](O)[C@H](O)[C@H]3NC(C)=O)[C@H]2NC(C)=O)[C@H](O)[C@@H]1O
EC numbers: 2.7.1.183 (glycoprotein-mannosyl O(6)-kinase)

The same reaction in each source database:
- ModelSEED rxn41211: ATP + bGalNAc-13-bGlucNAc-14-Man-R = ADP + H+ + bGalNAc-13-bGlucNAc-14-Man6P-R
